Reaction: ATP + Coenzyme A + trans-3-Hydroxycinnamate <-> Diphosphate + AMP + 3-Coumaroyl-CoA (SABIO-RK)

Petroselinum crispum: 4-coumarate---CoA ligase (EC 6.2.1.12). Source: 4-Coumarate:CoA ligase from cell suspension cultures of Petroselinum hortense Hoffm. Partial purification, substrate specificity, and further properties (PMID 921295).
  ATP + trans-3-Hydroxycinnamate + Coenzyme A => AMP + 3-Coumaroyl-CoA + Diphosphate; pH 7.8, 30 °C; concentration(trans-3-Hydroxycinnamate) 0.0005 M, concentration(Coenzyme A) 0.0003 M, concentration(ATP) 0.005 M, Vmax/Km(trans-3-Hydroxycinnamate) 7.1e-07 katal M^-1 , Vmax 2e-11 katal, Km(trans-3-Hydroxycinnamate) 2.8e-05 M